OST1, Ost1p (Saccharomyces cerevisiae S288c)

Lipid-related gene in the LIPID MAPS Proteome Database (LMP007479). Gene ID 853455. UniProt P41543.

Synonyms: NLT1
EC Number: 2.4.99.18
Catalytic Activity: Dolichyl diphosphooligosaccharide + [protein]- L-asparagine = dolichyl diphosphate + a glycoprotein with the oligosaccharide chain attached by N-beta-D-glycosyl linkage to a protein L-asparagine.
Function: Essential subunit of the N-oligosaccharyl transferase (OST) complex which catalyzes the transfer of a high mannose oligosaccharide from a lipid-linked oligosaccharide donor to an asparagine residue within an Asn-X-Ser/Thr consensus motif in nascent polypeptide chains. N-glycosylation occurs cotranslationally and the complex associates with the Sec61 complex at the channel-forming translocon complex that mediates protein translocation across the endoplasmic reticulum (ER). All subunits are required for a maximal enzyme activity.
Pathway: Protein modification; protein glycosylation.
Similarity: Belongs to the OST1 family
Similarity: Belongs to the OST1 family. {ECO:0000305}.
Subcellular Location: Endoplasmic reticulum membrane; Single-pass type I membrane protein.
Subunit: Component of the oligosaccharyltransferase (OST) complex, which appears to exist in two assemblies comprising OST1, OST2, OST4, OST5, STT3, SWP1, WPB1, and either OST3 or OST6. OST1 and OST5 probably form a subcomplex. OST1 may interact directly with OST2 OST3, OST5, OST6, WBP1 AND SWP1. Interacts with SEC61, SBH1 and SSS1. {ECO:0000269 PubMed:15831493, ECO:0000269 PubMed:15886282, ECO:0000269 PubMed:8175708, ECO:0000269 PubMed:9405463}.
KEGG pathways: Metabolic pathways; N-Glycan biosynthesis; N-glycosylation by oligosaccharyltransferase; Protein processing in endoplasmic reticulum; Various types of N-glycan biosynthesis
GO function: dolichyl-diphosphooligosaccharide-protein glycotransferase activity (IDA); identical protein binding (IPI)
GO process: protein N-linked glycosylation (IDA); protein N-linked glycosylation via asparagine (IPI)
GO component: integral component of membrane (IEA); oligosaccharyltransferase complex (IPI)
Domains: Ribophorin_I